RPS27L: pathway-derived functional interactions
Reactome functional interaction network. Organism: Homo sapiens.

RPS27L acts on [activation] BMS1, DCAF13, DDX47, DDX49, DDX52, DHX37, EMG1, FBL, IMP3, IMP4, KRR1, MPHOSPH10, NOC4L, NOL6, NOP14, NOP56, NOP58, PDCD11, PWP2, RCL1, RRP36, RRP7A, RRP9, SNU13, TBL3, UTP11, UTP14A, UTP18, UTP20, UTP25, UTP3, UTP6, WDR3, WDR36, WDR46.
RPS27L is functionally linked, without direction, to [same reaction] FCF1, FTSJ3, HEATR1, NIP7, NOL11, RPS11, RPS13, RPS14, RPS15A, RPS16, RPS2, RPS23, RPS24, RPS27, RPS28, RPS3A, RPS5, RPS6, RPS7, RPS8, RPS9, UTP15, UTP4, WDR43, WDR75.